# cellobiose degradation locus of Aliivibrio fischeri (PUL0331)

Experimentally studied polysaccharide utilization locus (dbCAN-PUL).
Substrate: cellobiose
Direction: degradation
Organism: Aliivibrio fischeri
Genome: NC_006840.2, 662465-667978
Loci: celCBGKAI
Evidence: carbon utilization assay
PMID: 18487409
CAZyme families: GH1
Paper: Identification of a cellobiose utilization gene cluster with cryptic beta-galactosidase activity in Vibrio fischeri. 18487409, Appl Environ Microbiol. 2008 Jul;74(13):4059-69. doi: 10.1128/AEM.00190-08. Epub 2008 May 16.

Cellobiose utilization is a variable trait that is often used to differentiate members of the family Vibrionaceae. We investigated how Vibrio fischeri ES114 utilizes cellobiose and found a cluster of genes required for growth on this beta-1,4-linked glucose disaccharide. This cluster includes genes annotated as a phosphotransferase system II (celA, celB, and celC), a glucokinase (celK), and a glucosidase (celG). Directly downstream of celCBGKA is celI, which encodes a LacI family regulator that represses cel transcription in the absence of cellobiose. When the celCBGKAI gene cluster was transferred to cellobiose-negative strains of Vibrio and Photobacterium, the cluster conferred the ability to utilize cellobiose. Genomic analyses of naturally cellobiose-positive Vibrio species revealed that V. salmonicida has a homolog of the celCBGKAI cluster, but V. vulnificus does not. Moreover, bioinformatic analyses revealed that CelG and CelK share the greatest homology with glucosidases and glucokinases in the phylum Firmicutes. These observations suggest that distinct genes for cellobiose utilization have been acquired by different lineages within the family Vibrionaceae. In addition, the loss of the celI regulator, but not the structural genes, attenuated the ability of V. fischeri to compete for colonization of its natural host, Euprymna scolopes, suggesting that repression of the cel gene cluster is important in this symbiosis. Finally, we show that the V. fischeri cellobioase (CelG) preferentially cleaves beta-d-glucose linkages but also cleaves beta-d-galactose-linked substrates such as 5-bromo-4-chloro-3-indolyl-beta-d-galactoside (X-gal), a finding that has important implications for the use of lacZ as a marker or reporter gene in V. fischeri.

Genes in order:

VF_RS03140, 1-1356 (+): transporter, TC 4.A.3.2.8
VF_RS03145, 1389-1694 (+): transporter, TC 4.A.3.2.6
VF_RS03150, 1734-3143 (+): CAZyme, GH1
VF_RS03155, 3170-4105 (+): signal transduction protein, Glucokinase
VF_RS03160, 4117-4440 (+): transporter, TC 4.A.3.2.7
VF_RS03165, 4510-5514 (+): transcription factor, LacI,DBD-SUPERFAMILY + 0036955